Pathway figure: Hub proteins were obtained and verified by molecular docking
Paper: Schisandrin A Attenuates Diabetic Nephropathy via EGFR/AKT/GSK3β Signaling Pathway Based on Network Pharmacology and Experimental Validation. Pengyu Wang, et al. Biology (Basel). 2024 Aug;13(8). PMC11351691, F4
Candidate Homo sapiens genes, from OCR of the figure and alias matching: EGFR, AN, F10, ABCG2, BRD4, NAMPT, IDO1, PKM, CNR1, AHR, P2RX7, PTGS1, CYP2C9, TLR4, CREBBP, KDR, BRAF, PIK3CA

Caption: The hub proteins were obtained and verified by molecular docking. (A) Sch A-Target-Pathway-diabetic nephropathy network. The kidney was performed by Figdraw (https://www.figdraw.com/#/). (B) The molecular docking of Sch A with EGFR, PIK3CA, and MAPK10
